Schematic Overview of Pyrimidine de Novo Synthesis, Salvage, and Degradation.Nucleotides synthesized de novo enter the nucleotide pool and become further converted to nucleic acids and other metabolic intermediates
Uridine-Ribohydrolase Is a Key Regulator in the Uridine Degradation Pathway of Arabidopsis. Benjamin Jung, et al. Plant Cell. 2009 Mar;21(3):876-891. PMC2671717, F7

Schematic Overview of Pyrimidine de Novo Synthesis, Salvage, and Degradation.Nucleotides synthesized de novo enter the nucleotide pool and become further converted to nucleic acids and other metabolic intermediates. Breakdown of nucleotides to uridine and uracil may lead to complete degradation or the resynthesis of UMP in the salvage pathway. Increasing the activity of URH in overexpressor mutants leads to marked stimulation of pyrimidine degradation but not of salvage pathway activity or de novo synthesis. This is illustrated by the insensitivity of mutants with enhanced URH activity toward 5-FO, 5-FD, and 5-FU. 1, Carbamoyl phosphate synthase (CPSase); 2, Asp transcarbamoylase (ATCase); 3, dihydroorotase (DHOase); 4, dihydroorotate dehydrogenase (DHODH); 5, UMP-synthase (UMPSase); CP, carbamoyl phosphate; CA, carbamoyl aspartate; DHO, dihydro-orotate; OA, orotic acid.

Possible Homo sapiens genes, matched automatically to the figure's text: INS, UPRT, CP
